Organism: Listeria welshimeri serovar 6b (strain ATCC 35897 / DSM 20650 / CCUG 15529 / CIP 8149 / NCTC 11857 / SLCC 5334 / V8)

Member: Bifunctional protein GlmU, gene glmU (lwe0167), UniProt A0AF03, EC 2.7.7.23, 2.3.1.157
  alpha-D-glucosamine 1-phosphate + acetyl-CoA = N-acetyl-alpha-D-glucosamine 1-phosphate + CoA + H(+) [RHEA:13725]
  N-acetyl-alpha-D-glucosamine 1-phosphate + UTP + H(+) = UDP-N-acetyl-alpha-D-glucosamine + diphosphate [RHEA:13509]
  Cofactors: Mg(2+)
  Location: Cytoplasm
  Function: Catalyzes the last two sequential reactions in the de novo biosynthetic pathway for UDP-N-acetylglucosamine (UDP-GlcNAc). The C-terminal domain catalyzes the transfer of acetyl group from acetyl coenzyme A to glucosamine-1-phosphate (GlcN-1-P) to produce N-acetylglucosamine-1-phosphate (GlcNAc-1-P), which is converted into UDP-GlcNAc by the transfer of uridine 5-monophosphate (from uridine 5-triphosphate), a reaction catalyzed by the N-terminal domain.
  Evidence for the pathway: by sequence model

Pathway: LPS lipid A biosynthesis (bacterial outer membrane biogenesis) in Listeria welshimeri serovar 6b (strain ATCC 35897 / DSM 20650 / CCUG 15529 / CIP 8149 / NCTC 11857 / SLCC 5334 / V8).
